Organism: Homo sapiens

Steps:

Reaction 1: Defective GALNS does not hydrolyse sulfate from Gal6S in keratan sulfate
From a recent review of mutations for MPSIVA (MIM:253000) (Tomatsu et al. 2005), almost 80% of mutations in N-acetylgalactosamine 6-sulfatase (GALNS; MIM:612222) were missense mutations and of these, the most common ones are R386C, G301C and I113F.
Failed reaction: it does not take place, and no products form. Normal inputs: H2O + Gal(S)-GlcNAc(S)-Gal-GlcNAc(S)-Gal
Location: lysosomal lumen
Defective catalyst: GALNS mutants, lacking its normal N-acetylgalactosamine-6-sulfatase activity (EC 3.1.6.4)
Where:
  Gal(S)-GlcNAc(S)-Gal-GlcNAc(S)-Gal = beta-D-Galp6S-(1->4)-beta-D-GlcpNAc6S-(1->3)-beta-D-Galp-(1->4)-beta-D-GlcpNAc6S-(1->3)-D-Galp
  GALNS mutants = any of GALNS G301C, GALNS I113F, GALNS R386C
Evidence (PubMed): 16287098

Participating genes (1): GALNS

These steps make up the pathway: MPS IV - Morquio syndrome A
Reactome R-HSA-2206290

Parent pathway: Mucopolysaccharidoses

Mucopolysaccharidosis IV A (MPS IVA, MPS4A, Morquio's syndrome, Morquio's; MIM:253000) is a rare, autosomal recessive mucopolysaccharide storage disease, first described simultaneously in 1929 by L Morquio (Morquio L, Sur une forme de distrophie familiale, Bull Soc Pediat, Paris, 27, 1929, 145-152) and JF Brailsford (Brailsford, JF, Chondro-osteo-dystrophy: roentgenographic and clinical features of child with dislocation of vertebrae, Am j Surg, 7, 1929, 404-410). MPSIVA is caused by a deficiency in N-acetylgalactosamine 6-sulfatase (GALNS; MIM:612222) which normally hydrolyses 6-sulfate groups of N-acetylgalactosamine 6-sulfate units of chondroitin sulfate (CS) and of galactose 6-sulfate units of keratan sulfate (KS) (Matalon et al. 1974). The result is accumulation of KS/DS in cells and overexcretion in urine. Severe osteochondrodysplasia is a commonly seen phenotype for this disease. The severity of the disease is variable but severe cases limits lifespan to their 20's or 30's (Prat et al. 2008, Tomatsu et al. 2011). The gene coding for human GALNS was mapped to chromosome 16q24.3 (Masuno et al. 1993) and its structure described at the same time by two independent groups as comprising 14 exons and spanning approximately 40-50 kb (Nakashima et al.1994, Morris et al.1994).
Evidence (PubMed): 8001980, 21506915, 4218100, 18456538, 8325655, 8020961